(S)-lactate:ferricytochrome-c 2-oxidoreductase
KEGG reaction R00196

Equation
(S)-Lactate + 2 Ferricytochrome c <=> Pyruvate + 2 Ferrocytochrome c + 2 H+

Compounds
Pyruvate (C00022, C3H4O3)
H+ (C00080, H)
Ferricytochrome c (C00125, C42H44FeN8O8S2R4)
Ferrocytochrome c (C00126, C42H44FeN8O8S2R4)
(S)-Lactate (C00186, C3H6O3)

Substrate-product pairs
Ferricytochrome c / Ferrocytochrome c (RC00016)
Pyruvate / (S)-Lactate (RC00044)

Pathways
Pyruvate metabolism (map00620)
Metabolic pathways (map01100)

Enzymes
L-lactate dehydrogenase (cytochrome) (EC 1.1.2.3)

Orthologs
L-lactate dehydrogenase (cytochrome) (CYB2, FCB2, K00101): budding yeast CYB2; E. coli lldD

Cross-references
RHEA: 19912
